ModelSEED biochemistry: transport reactions without an EC number (part 18 of 32)

5116 reactions.

H+ [outside] + Celloheptaose [outside] <=> H+ [inside] + Celloheptaose [inside]
  TRANS-RXNAVI-26524.ce.brachyexp.CPD0-1133_CPD0-1133, rxn29628
H+ [outside] + tetraacyldisaccharide-4-phosphate [outside] <=> H+ [inside] + tetraacyldisaccharide-4-phosphate [inside]
  TRANS-RXNAVI-26524.ce.brachyexp.CPD0-1280_CPD0-1280, rxn29629
H+ [outside] + beta-D-galactopyranoside, 1-methylethyl [outside] <=> H+ [inside] + beta-D-galactopyranoside, 1-methylethyl [inside]
  TRANS-RXNAVI-26524.ce.brachyexp.CPD0-1293_CPD0-1293, rxn29630
H+ [outside] + 2-deoxy-2-fluoro-beta-D-galactopyranosyl fluoride [outside] <=> H+ [inside] + 2-deoxy-2-fluoro-beta-D-galactopyranosyl fluoride [inside]
  TRANS-RXNAVI-26524.ce.brachyexp.CPD0-1297_CPD0-1297, rxn29631
H+ [outside] + 2-aminogalactopyranose [outside] <=> H+ [inside] + 2-aminogalactopyranose [inside]
  TRANS-RXNAVI-26524.ce.brachyexp.CPD0-1299_CPD0-1299, rxn29632
H+ [outside] + 1,5-anhydro-2-deoxy-D-lyxo-hex-1-enitol [outside] <=> H+ [inside] + 1,5-anhydro-2-deoxy-D-lyxo-hex-1-enitol [inside]
  TRANS-RXNAVI-26524.ce.brachyexp.CPD0-1300_CPD0-1300, rxn29633
H+ [outside] + L-Gulose [outside] <=> H+ [inside] + L-Gulose [inside]
  TRANS-RXNAVI-26524.ce.brachyexp.CPD4FS-6_CPD4FS-6, rxn29634
H+ [outside] + D-Erythrulose [outside] <=> H+ [inside] + D-Erythrulose [inside]
  TRANS-RXNAVI-26524.ce.brachyexp.D-ERYTHRULOSE_D-ERYTHRULOSE, rxn29635
H+ [outside] + alpha-D-talose [outside] <=> H+ [inside] + alpha-D-talose [inside]
  TRANS-RXNAVI-26524.ce.brachyexp.D-TALOSE_D-TALOSE, rxn29636
H+ [outside] + D-Lyxulose [outside] <=> H+ [inside] + D-Lyxulose [inside]
  TRANS-RXNAVI-26524.ce.brachyexp.D-XYLULOSE_D-XYLULOSE, rxn29637
H+ [outside] + D-Erythrose [outside] <=> H+ [inside] + D-Erythrose [inside]
  TRANS-RXNAVI-26524.ce.brachyexp.ERYTHROSE_ERYTHROSE, rxn29638
H+ [outside] + L-Erythrulose [outside] <=> H+ [inside] + L-Erythrulose [inside]
  TRANS-RXNAVI-26524.ce.brachyexp.ERYTHRULOSE_ERYTHRULOSE, rxn29639
H+ [outside] + beta D-Galactose [outside] <=> H+ [inside] + beta D-Galactose [inside]
  TRANS-RXNAVI-26524.ce.brachyexp.GALACTOSE_GALACTOSE, rxn29640; also called TRANS-RXN-21.cp; obsolete duplicate of rxn29080
H+ [outside] + beta-D-Glucose [outside] <=> H+ [inside] + beta-D-Glucose [inside]
  TRANS-RXNBWI-115575.ce.maizeexp.GLC_GLC, rxn29641
H+ [outside] + D-Glyceraldehyde [outside] <=> H+ [inside] + D-Glyceraldehyde [inside]
  TRANS-RXNAVI-26524.ce.brachyexp.GLYCERALD_GLYCERALD, rxn29642; dG'0 0.0 +/- 1.0 kcal/mol (Group contribution)
H+ [outside] + D-Gulose [outside] <=> H+ [inside] + D-Gulose [inside]
  TRANS-RXNAVI-26524.ce.brachyexp.GULOSE_GULOSE, rxn29643
H+ [outside] + D-Idose [outside] <=> H+ [inside] + D-Idose [inside]
  TRANS-RXNAVI-26524.ce.brachyexp.IDOSE_IDOSE, rxn29644
H+ [outside] + iduronate [outside] <=> H+ [inside] + iduronate [inside]
  TRANS-RXNAVI-26524.ce.brachyexp.IDURONATE_IDURONATE, rxn29645
H+ [outside] + kdo2-lipid a [outside] <=> H+ [inside] + kdo2-lipid a [inside]
  TRANS-RXNAVI-26524.ce.brachyexp.KDO2-LIPID-A_KDO2-LIPID-A, rxn29646
H+ [outside] + L-Fuculose [outside] <=> H+ [inside] + L-Fuculose [inside]
  TRANS-RXNAVI-26524.ce.brachyexp.L-FUCULOSE_L-FUCULOSE, rxn29647
H+ [outside] + beta-L-lyxopyranose [outside] <=> H+ [inside] + beta-L-lyxopyranose [inside]
  TRANS-RXNAVI-26524.ce.brachyexp.L-LYXOSE_L-LYXOSE, rxn29648; also called TRANS-RXN0-236.cp; obsolete duplicate of rxn29121
H+ [outside] + L-Ribulose [outside] <=> H+ [inside] + L-Ribulose [inside]
  TRANS-RXNAVI-26524.ce.brachyexp.L-RIBULOSE_L-RIBULOSE, rxn29649
H+ [outside] + L-Sorbosone [outside] <=> H+ [inside] + L-Sorbosone [inside]
  TRANS-RXNAVI-26524.ce.brachyexp.L-SORBOSONE_L-SORBOSONE, rxn29650
H+ [outside] + C11476 [outside] <=> H+ [inside] + C11476 [inside]
  TRANS-RXNAVI-26524.ce.brachyexp.L-XYLOSE_L-XYLOSE, rxn29651
H+ [outside] + L-Lyxulose [outside] <=> H+ [inside] + L-Lyxulose [inside]
  TRANS-RXNAVI-26524.ce.brachyexp.L-XYLULOSE_L-XYLULOSE, rxn29652; BiGG XYLUt2pp; also called L-xylulose transport in via proton symport; obsolete duplicate of rxn09386
H+ [outside] + linear alpha-glucan [outside] <=> H+ [inside] + linear alpha-glucan [inside]
  TRANS-RXNAVI-26524.ce.brachyexp.LINEAR-ALPHA-GLUCAN_LINEAR-ALPHA-GLUCAN, rxn29653
H+ [outside] + D-Lyxose [outside] <=> H+ [inside] + D-Lyxose [inside]
  TRANS-RXNAVI-26524.ce.brachyexp.LYXOSE_LYXOSE, rxn29654
H+ [outside] + Maltose [outside] <=> H+ [inside] + Maltose [inside]
  TRANS-RXNAVI-26524.ce.brachyexp.MALTOSE_MALTOSE, rxn29655; MetaCyc TRANS-RXN-245; BiGG MAL11, MALTt2, MPH2, MPH3; also called General alpha-glucoside permease; maltose ABC transporter permease protein; maltose transport in via proton symport; obsolete duplicate of rxn09673
H+ [outside] + Maltotetraose [outside] <=> H+ [inside] + Maltotetraose [inside]
  TRANS-RXNAVI-26524.ce.brachyexp.MALTOTETRAOSE_MALTOTETRAOSE, rxn29656
H+ [outside] + N-Acetyl-alpha-D-glucosamine 1-phosphate [outside] <=> H+ [inside] + N-Acetyl-alpha-D-glucosamine 1-phosphate [inside]
  TRANS-RXNAVI-26524.ce.brachyexp.N-ACETYL-D-GLUCOSAMINE-1-P_N-ACETYL-D-GLUCOSAMINE-1-P, rxn29657
H+ [outside] + N-Acetyl-beta-D-glucosamine [outside] <=> H+ [inside] + N-Acetyl-beta-D-glucosamine [inside]
  TRANS-RXNAVI-26524.ce.brachyexp.N-ACETYL-D-GLUCOSAMINE_N-ACETYL-D-GLUCOSAMINE, rxn29658
H+ [outside] + N-acetyl-beta-D-mannosamine [outside] <=> H+ [inside] + N-acetyl-beta-D-mannosamine [inside]
  TRANS-RXNAVI-26524.ce.brachyexp.N-ACETYL-D-MANNOSAMINE_N-ACETYL-D-MANNOSAMINE, rxn29659
H+ [outside] + Neu5Ac [outside] <=> H+ [inside] + Neu5Ac [inside]
  TRANS-RXNAVI-26524.ce.brachyexp.N-ACETYLNEURAMINATE_N-ACETYLNEURAMINATE, rxn29660; MetaCyc TRANS-RXN-25; BiGG ACNAMt2, ACNAMt2pp; Rhea 28987, 28988, 28989, 28990; also called N-acetylneuraminate proton symport; Transport of N-acetylneuraminate; obsolete duplicate of rxn05487, rxn08050, rxn29090
H+ [outside] + N-Acetylmuramate [outside] <=> H+ [inside] + N-Acetylmuramate [inside]
  TRANS-RXNAVI-26524.ce.brachyexp.NACMUR_NACMUR, rxn29661
H+ [outside] + alpha-L-Rhamnose [outside] <=> H+ [inside] + alpha-L-Rhamnose [inside]
  TRANS-RXNAVI-26524.ce.brachyexp.RHAMNOSE_RHAMNOSE, rxn29662
H+ [outside] + L-Rhamnulose [outside] <=> H+ [inside] + L-Rhamnulose [inside]
  TRANS-RXNAVI-26524.ce.brachyexp.RHAMNULOSE_RHAMNULOSE, rxn29663
H+ [outside] + D-erythro-pentulose [outside] <=> H+ [inside] + D-erythro-pentulose [inside]
  TRANS-RXNAVI-26524.ce.brachyexp.RIBULOSE_RIBULOSE, rxn29664
H+ [outside] + Volemulose [outside] <=> H+ [inside] + Volemulose [inside]
  TRANS-RXNAVI-26524.ce.brachyexp.SEDOHEPTULOSE_SEDOHEPTULOSE, rxn29665
H+ [outside] + butane, 2,3,4-trihydroxy-, (R*,S*)- [outside] <=> H+ [inside] + butane, 2,3,4-trihydroxy-, (R*,S*)- [inside]
  TRANS-RXNAVI-26524.ce.brachyexp.THREOSE_THREOSE, rxn29666
H+ [outside] + alpha-D-Xylose [outside] <=> H+ [inside] + alpha-D-Xylose [inside]
  TRANS-RXNAVI-26524.ce.brachyexp.XYLOSE_XYLOSE, rxn29667; also called TRANS-RXN-30.cp; obsolete duplicate of rxn29094
H+ [outside] + Amino-Acids-20 [outside] <=> H+ [inside] + Amino-Acids-20 [inside]
  TRANS-RXNBWI-115637.ce, rxn29668
Cations [outside] <=> Cations [inside]
  TRANS-RXNBWI-115534.ce, rxn29669
Cd2+ [outside] <=> Cd2+ [inside]
  TRANS-RXNAVI-26549.ce.brachyexp.CD+2_CD+2, rxn29670; MetaCyc RXN0-10; BiGG CD2tex, CD2tpp; Rhea 28707, 28708, 28709, 28710; also called RXN0-10.cp; cadmium (+2) transport in via permease (no H+); cadmium (Cd+2) transport via diffusion; obsolete duplicate of rxn08197, rxn08198
Mn2+ [outside] <=> Mn2+ [inside]
  TRANS-RXNAVI-26549.ce.brachyexp.MN+2_MN+2, rxn29671; MetaCyc RXN0-16, TRANS-RXN0-487; BiGG MN2tpp, MNtex; Rhea 28699, 28700, 28701, 28702; also called Manganese (Mn+2) transport via diffusion; Mn2+ export; RXN0-16.cp; manganese transport in via permease (no H+); obsolete duplicate of rxn08947, rxn08952
Trimethylsulfonium [outside] <=> Trimethylsulfonium [inside]
  TRANS-RXNAVI-26549.ce.brachyexp.TRIMETHYLSULFONIUM_TRIMETHYLSULFONIUM, rxn29672
H+ [outside] + OLIGOPEPTIDES [outside] <=> H+ [inside] + OLIGOPEPTIDES [inside]
  TRANS-RXNAVI-26571.ce, rxn29673
Hemes [outside] <=> Hemes [inside]
  TRANS-RXNAVI-26584.ce, rxn29726
Siroheme [outside] <=> Siroheme [inside]
  TRANS-RXNAVI-26584.ce.brachyexp.SIROHEME_SIROHEME, rxn29728
Tetracycline [inside] + Antibiotics [outside] <=> Tetracycline [outside] + Antibiotics [inside]
  TRANS-RXNAVI-26641.ce, rxn29729
Anions [outside] <=> Anions [inside]
  TRANS-RXNBWI-115401.ce, rxn29731; also called TRANS-RXNBWI-115401.cm
H2S [outside] <=> H2S [inside]
  TRANS-RXNBWI-115401.ce.maizeexp.CPD-7046_CPD-7046, rxn29732; dG'0 0.0 +/- 0.0 kcal/mol (Group contribution); MetaCyc TRANS-RXN-310; BiGG H2St, H2St1, H2St1pp, H2Stex; also called JM_Cre_673; h2s transport; h2s transport (diffusion); h2s transport via diffusion; obsolete duplicate of rxn08689, rxn08690, rxn10541, rxn32852, rxn34076, rxn38729
PPi [outside] <=> PPi [inside]
  TRANS-RXNBWI-115391.ce, rxn29733; BiGG PPItex; also called PPI transport; diphosphate transport
H2S2O3 [outside] <=> H2S2O3 [inside]
  TRANS-RXNBWI-115401.ce.maizeexp.S2O3_S2O3, rxn29734; MetaCyc TRANS-RXN-496; BiGG TSULtex; Rhea 32807, 32808, 32809, 32810; also called thiosulfate transport via diffusion; obsolete duplicate of rxn09330, rxn32632, rxn38730
O2- [outside] <=> O2- [inside]
  TRANS-RXNBWI-115401.ce.maizeexp.SUPER-OXIDE_SUPER-OXIDE, rxn29735; BiGG O2Stex; also called superoxide anion transport via diffusion; obsolete duplicate of rxn09030, rxn33031, rxn33034, rxn33037
GTP [outside] + H+ [inside] <=> GTP [inside] + H+ [outside]
  TRANS-RXNAVI-26716.ce, rxn29736
Phospholipids [outside] <=> Phospholipids [inside]
  TRANS-RXNAVI-26723.ce, rxn29737
H2O [inside] + ATP [inside] + Carbohydrates [outside] => ADP [inside] + Phosphate [inside] + H+ [inside] + Carbohydrates [inside]
  TRANS-RXNAVI-26732.ce, rxn29738; dG'0 -6.3 +/- 0.1 kcal/mol (eQuilibrator)
H2O [inside] + ATP [inside] + 1F-beta-D-Fructosylsucrose [outside] => ADP [inside] + Phosphate [inside] + H+ [inside] + 1F-beta-D-Fructosylsucrose [inside]
  TRANS-RXNAVI-26732.ce.brachyexp.1-KESTOTRIOSE_1-KESTOTRIOSE, rxn29739; dG'0 -6.3 +/- 0.1 kcal/mol (eQuilibrator)
H2O [inside] + ATP [inside] + 4-amino-4-deoxy-L-arabinose [outside] => ADP [inside] + Phosphate [inside] + H+ [inside] + 4-amino-4-deoxy-L-arabinose [inside]
  TRANS-RXNAVI-26732.ce.brachyexp.4-AMINO-4-DEOXY-L-ARABINOSE_4-AMINO-4-DEOXY-L-ARABINOSE, rxn29740; dG'0 -6.3 +/- 0.1 kcal/mol (eQuilibrator)
H2O [inside] + ATP [inside] + Levan n [outside] => ADP [inside] + Phosphate [inside] + H+ [inside] + Levan n [inside]
  TRANS-RXNAVI-26732.ce.brachyexp.6-KESTOSE_6-KESTOSE, rxn29741; dG'0 -6.3 +/- 0.1 kcal/mol (eQuilibrator)
H2O [inside] + ATP [inside] + 6G-kestotriose [outside] => ADP [inside] + Phosphate [inside] + H+ [inside] + 6G-kestotriose [inside]
  TRANS-RXNAVI-26732.ce.brachyexp.6G-KESTOTETRAOSE_6G-KESTOTETRAOSE, rxn29742; dG'0 -6.3 +/- 0.1 kcal/mol (eQuilibrator)
H2O [inside] + ATP [inside] + D-Apiose [outside] => ADP [inside] + Phosphate [inside] + H+ [inside] + D-Apiose [inside]
  TRANS-RXNAVI-26732.ce.brachyexp.APIOSE_APIOSE, rxn29743; dG'0 -6.3 +/- 0.1 kcal/mol (eQuilibrator)
H2O [inside] + ATP [inside] + 1,6-kestotetraose [outside] => ADP [inside] + Phosphate [inside] + H+ [inside] + 1,6-kestotetraose [inside]
  TRANS-RXNAVI-26732.ce.brachyexp.BIFURCOSE_BIFURCOSE, rxn29744; dG'0 -6.3 +/- 0.1 kcal/mol (eQuilibrator)
H2O [inside] + ATP [inside] + xylogalacturonan [outside] => ADP [inside] + Phosphate [inside] + H+ [inside] + xylogalacturonan [inside]
  TRANS-RXNAVI-26732.ce.brachyexp.CPD-10235_CPD-10235, rxn29745; dG'0 -6.3 +/- 0.1 kcal/mol (eQuilibrator)
H2O [inside] + ATP [inside] + maltose-6-phosphate [outside] => ADP [inside] + Phosphate [inside] + H+ [inside] + maltose-6-phosphate [inside]
  TRANS-RXNAVI-26732.ce.brachyexp.CPD-1244_CPD-1244, rxn29746; dG'0 -6.3 +/- 0.1 kcal/mol (eQuilibrator)
H2O [inside] + ATP [inside] + 6G,6-kestotetraose [outside] => ADP [inside] + Phosphate [inside] + H+ [inside] + 6G,6-kestotetraose [inside]
  TRANS-RXNAVI-26732.ce.brachyexp.CPD-2281_CPD-2281, rxn29747; dG'0 -6.3 +/- 0.1 kcal/mol (eQuilibrator)
H2O [inside] + ATP [inside] + D-Lyxitol [outside] => ADP [inside] + Phosphate [inside] + H+ [inside] + D-Lyxitol [inside]
  TRANS-RXNAVI-26732.ce.brachyexp.CPD-355_CPD-355, rxn29748; dG'0 -6.3 +/- 0.1 kcal/mol (eQuilibrator); MetaCyc RXN-23381
H2O [inside] + ATP [inside] + D-Iditol [outside] => ADP [inside] + Phosphate [inside] + H+ [inside] + D-Iditol [inside]
  TRANS-RXNAVI-26732.ce.brachyexp.CPD-357_CPD-357, rxn29749; dG'0 -6.3 +/- 0.1 kcal/mol (eQuilibrator)
H2O [inside] + ATP [inside] + D-Mannosamine [outside] => ADP [inside] + Phosphate [inside] + H+ [inside] + D-Mannosamine [inside]
  TRANS-RXNAVI-26732.ce.brachyexp.CPD-3683_CPD-3683, rxn29750; dG'0 -6.3 +/- 0.1 kcal/mol (eQuilibrator)
H2O [inside] + ATP [inside] + L-Iditol [outside] => ADP [inside] + Phosphate [inside] + H+ [inside] + L-Iditol [inside]
  TRANS-RXNAVI-26732.ce.brachyexp.CPD-369_CPD-369, rxn29751; dG'0 -6.3 +/- 0.1 kcal/mol (eQuilibrator)
H2O [inside] + ATP [inside] + Betadex [outside] => ADP [inside] + Phosphate [inside] + H+ [inside] + Betadex [inside]
  TRANS-RXNAVI-26732.ce.brachyexp.CPD-3781_CPD-3781, rxn29752; dG'0 -6.3 +/- 0.1 kcal/mol (eQuilibrator)
H2O [inside] + ATP [inside] + a-cyclodextrin [outside] => ADP [inside] + Phosphate [inside] + H+ [inside] + a-cyclodextrin [inside]
  TRANS-RXNAVI-26732.ce.brachyexp.CPD-3782_CPD-3782, rxn29753; dG'0 -6.3 +/- 0.1 kcal/mol (eQuilibrator)
H2O [inside] + ATP [inside] + cyclooctaamylose [outside] => ADP [inside] + Phosphate [inside] + H+ [inside] + cyclooctaamylose [inside]
  TRANS-RXNAVI-26732.ce.brachyexp.CPD-3783_CPD-3783, rxn29754; dG'0 -6.3 +/- 0.1 kcal/mol (eQuilibrator)
H2O [inside] + ATP [inside] + Amylopectin [outside] => ADP [inside] + Phosphate [inside] + H+ [inside] + Amylopectin [inside]
  TRANS-RXNAVI-26732.ce.brachyexp.CPD-7043_CPD-7043, rxn29755; dG'0 -6.3 +/- 0.1 kcal/mol (eQuilibrator)
H2O [inside] + ATP [inside] + L-sorbosone 1,4-lactone [outside] => ADP [inside] + Phosphate [inside] + H+ [inside] + L-sorbosone 1,4-lactone [inside]
  TRANS-RXNAVI-26732.ce.brachyexp.CPD-9055_CPD-9055, rxn29756; dG'0 -6.3 +/- 0.1 kcal/mol (eQuilibrator)
H2O [inside] + ATP [inside] + L-sorbosone 2,6-lactone [outside] => ADP [inside] + Phosphate [inside] + H+ [inside] + L-sorbosone 2,6-lactone [inside]
  TRANS-RXNAVI-26732.ce.brachyexp.CPD-9056_CPD-9056, rxn29757; dG'0 -6.3 +/- 0.1 kcal/mol (eQuilibrator)
H2O [inside] + ATP [inside] + D-perosamine [outside] => ADP [inside] + Phosphate [inside] + H+ [inside] + D-perosamine [inside]
  TRANS-RXNAVI-26732.ce.brachyexp.CPD-9386_CPD-9386, rxn29758; dG'0 -6.3 +/- 0.1 kcal/mol (eQuilibrator)
H2O [inside] + ATP [inside] + 1,5-Anhydro-D-mannitol [outside] => ADP [inside] + Phosphate [inside] + H+ [inside] + 1,5-Anhydro-D-mannitol [inside]
  TRANS-RXNAVI-26732.ce.brachyexp.CPD-9446_CPD-9446, rxn29759; dG'0 -6.3 +/- 0.1 kcal/mol (eQuilibrator)
H2O [inside] + ATP [inside] + 6,6-kestotetraose [outside] => ADP [inside] + Phosphate [inside] + H+ [inside] + 6,6-kestotetraose [inside]
  TRANS-RXNAVI-26732.ce.brachyexp.CPD-9550_CPD-9550, rxn29760; dG'0 -6.3 +/- 0.1 kcal/mol (eQuilibrator)
H2O [inside] + ATP [inside] + Glcp-alpha-octyl [outside] => ADP [inside] + Phosphate [inside] + H+ [inside] + Glcp-alpha-octyl [inside]
  TRANS-RXNAVI-26732.ce.brachyexp.CPD0-1048_CPD0-1048, rxn29761; dG'0 -6.3 +/- 0.1 kcal/mol (eQuilibrator)
H2O [inside] + ATP [inside] + Galf-beta-1,6-Glcp-alpha-octyl [outside] => ADP [inside] + Phosphate [inside] + H+ [inside] + Galf-beta-1,6-Glcp-alpha-octyl [inside]
  TRANS-RXNAVI-26732.ce.brachyexp.CPD0-1049_CPD0-1049, rxn29762; dG'0 -6.3 +/- 0.1 kcal/mol (eQuilibrator)
H2O [inside] + ATP [inside] + Manp-alpha-octyl [outside] => ADP [inside] + Phosphate [inside] + H+ [inside] + Manp-alpha-octyl [inside]
  TRANS-RXNAVI-26732.ce.brachyexp.CPD0-1050_CPD0-1050, rxn29763; dG'0 -6.3 +/- 0.1 kcal/mol (eQuilibrator)
H2O [inside] + ATP [inside] + Galp-alpha-octyl [outside] => ADP [inside] + Phosphate [inside] + H+ [inside] + Galp-alpha-octyl [inside]
  TRANS-RXNAVI-26732.ce.brachyexp.CPD0-1051_CPD0-1051, rxn29764; dG'0 -6.3 +/- 0.1 kcal/mol (eQuilibrator)
H2O [inside] + ATP [inside] + GlcNAcp-alpha-octyl [outside] => ADP [inside] + Phosphate [inside] + H+ [inside] + GlcNAcp-alpha-octyl [inside]
  TRANS-RXNAVI-26732.ce.brachyexp.CPD0-1052_CPD0-1052, rxn29765; dG'0 -6.3 +/- 0.1 kcal/mol (eQuilibrator)
H2O [inside] + ATP [inside] + L-rhamnitol [outside] => ADP [inside] + Phosphate [inside] + H+ [inside] + L-rhamnitol [inside]
  TRANS-RXNAVI-26732.ce.brachyexp.CPD0-1114_CPD0-1114, rxn29766; dG'0 -6.3 +/- 0.1 kcal/mol (eQuilibrator)
H2O [inside] + ATP [inside] + Phycite [outside] => ADP [inside] + Phosphate [inside] + H+ [inside] + Phycite [inside]
  TRANS-RXNAVI-26732.ce.brachyexp.ERYTHRITOL_ERYTHRITOL, rxn29767; dG'0 -6.3 +/- 0.1 kcal/mol (eQuilibrator); MetaCyc TRANS-RXN-462
H2O [inside] + ATP [inside] + Dulcose [outside] => ADP [inside] + Phosphate [inside] + H+ [inside] + Dulcose [inside]
  TRANS-RXNAVI-26732.ce.brachyexp.GALACTITOL_GALACTITOL, rxn29768; dG'0 -6.3 +/- 0.1 kcal/mol (eQuilibrator)
H2O [inside] + ATP [inside] + Glycerol [outside] => ADP [inside] + Phosphate [inside] + H+ [inside] + Glycerol [inside]
  TRANS-RXNAVI-26732.ce.brachyexp.GLYCEROL_GLYCEROL, rxn29769; dG'0 -6.3 +/- 0.1 kcal/mol (eQuilibrator)
H2O [inside] + ATP [inside] + iduronate [outside] => ADP [inside] + Phosphate [inside] + H+ [inside] + iduronate [inside]
  TRANS-RXNAVI-26732.ce.brachyexp.IDURONATE_IDURONATE, rxn29770; dG'0 -6.3 +/- 0.1 kcal/mol (eQuilibrator)
H2O [inside] + ATP [inside] + kdo2-lipid a [outside] => ADP [inside] + Phosphate [inside] + H+ [inside] + kdo2-lipid a [inside]
  TRANS-RXNAVI-26732.ce.brachyexp.KDO2-LIPID-A_KDO2-LIPID-A, rxn29771; dG'0 -6.3 +/- 0.1 kcal/mol (eQuilibrator)
H2O [inside] + ATP [inside] + L-Lyxitol [outside] => ADP [inside] + Phosphate [inside] + H+ [inside] + L-Lyxitol [inside]
  TRANS-RXNAVI-26732.ce.brachyexp.L-ARABITOL_L-ARABITOL, rxn29772; dG'0 -6.3 +/- 0.1 kcal/mol (eQuilibrator)
H2O [inside] + ATP [inside] + L-Sorbosone [outside] => ADP [inside] + Phosphate [inside] + H+ [inside] + L-Sorbosone [inside]
  TRANS-RXNAVI-26732.ce.brachyexp.L-SORBOSONE_L-SORBOSONE, rxn29773; dG'0 -6.3 +/- 0.1 kcal/mol (eQuilibrator)
H2O [inside] + ATP [inside] + linear alpha-glucan [outside] => ADP [inside] + Phosphate [inside] + H+ [inside] + linear alpha-glucan [inside]
  TRANS-RXNAVI-26732.ce.brachyexp.LINEAR-ALPHA-GLUCAN_LINEAR-ALPHA-GLUCAN, rxn29774; dG'0 -6.3 +/- 0.1 kcal/mol (eQuilibrator)
H2O [inside] + ATP [inside] + Neu5Ac [outside] => ADP [inside] + Phosphate [inside] + H+ [inside] + Neu5Ac [inside]
  TRANS-RXNAVI-26732.ce.brachyexp.N-ACETYLNEURAMINATE_N-ACETYLNEURAMINATE, rxn29775; dG'0 -6.3 +/- 0.1 kcal/mol (eQuilibrator)
H2O [inside] + ATP [inside] + Inulin [outside] => ADP [inside] + Phosphate [inside] + H+ [inside] + Inulin [inside]
  TRANS-RXNAVI-26732.ce.brachyexp.NYSTOSE_NYSTOSE, rxn29776; dG'0 -6.3 +/- 0.1 kcal/mol (eQuilibrator)
H2O [inside] + ATP [inside] + Ribitol [outside] => ADP [inside] + Phosphate [inside] + H+ [inside] + Ribitol [inside]
  TRANS-RXNAVI-26732.ce.brachyexp.RIBITOL_RIBITOL, rxn29777; dG'0 -6.3 +/- 0.1 kcal/mol (eQuilibrator)
H2O [inside] + ATP [inside] + D-erythro-pentulose [outside] => ADP [inside] + Phosphate [inside] + H+ [inside] + D-erythro-pentulose [inside]
  TRANS-RXNAVI-26732.ce.brachyexp.RIBULOSE_RIBULOSE, rxn29778; dG'0 -6.3 +/- 0.1 kcal/mol (eQuilibrator)
H2O [inside] + ATP [inside] + Sorbitol [outside] => ADP [inside] + Phosphate [inside] + H+ [inside] + Sorbitol [inside]
  TRANS-RXNAVI-26732.ce.brachyexp.SORBITOL_SORBITOL, rxn29779; dG'0 -6.3 +/- 0.1 kcal/mol (eQuilibrator); MetaCyc RXN-23379
H2O [inside] + ATP [inside] + Xylitol [outside] => ADP [inside] + Phosphate [inside] + H+ [inside] + Xylitol [inside]
  TRANS-RXNAVI-26732.ce.brachyexp.XYLITOL_XYLITOL, rxn29780; dG'0 -6.3 +/- 0.1 kcal/mol (eQuilibrator)
deltaH [outside] <=> deltaH [inside]
  TRANS-RXNAVI-26758.ce, rxn29781
Arsenite [outside] <=> Arsenite [inside]
  TRANS-RXNBWI-115495.ce, rxn29782; MetaCyc TRANS-RXN0-551; BiGG ARSt1, ASO3tex; also called arsenite transp or ter via unip or t; arsenite transport via diffusion; arsenite transporter via uniport; obsolete duplicate of rxn05507, rxn08164
FAD [outside] <=> FAD [inside]
  TRANS-RXNAVI-26848.ce, rxn29783; MetaCyc TRANS-RXN-272; also called TRANS-RXNBWI-3.cx
ATP [outside] + H+ [outside] <=> ATP [inside] + H+ [inside]
  TRANS-RXNBWI-115572.ce.maizeexp.ATP_ATP, rxn29784
NADH [outside] <=> NADH [inside]
  TRANS-RXNAVI-26920.ce, rxn29785
H+ [outside] + Hemes [outside] <=> H+ [inside] + Hemes [inside]
  TRANS-RXNAVI-27033.ce, rxn29786
Heme [outside] + H+ [outside] <=> Heme [inside] + H+ [inside]
  TRANS-RXNAVI-27033.ce.brachyexp.PROTOHEME_PROTOHEME, rxn29788
H+ [outside] + Siroheme [outside] <=> H+ [inside] + Siroheme [inside]
  TRANS-RXNAVI-27033.ce.brachyexp.SIROHEME_SIROHEME, rxn29789
H+ [outside] + Carbohydrates [outside] <=> H+ [inside] + Carbohydrates [inside]
  TRANS-RXNAVI-27173.ce, rxn29790
ATP [outside] + H+ [inside] <=> ATP [inside] + H+ [outside]
  TRANS-RXNAVI-27266.ce, rxn29791
Na+ [outside] + Groups [outside] <=> Na+ [inside] + Groups [inside]
  TRANS-RXNAVI-27560.ce, rxn29792
Ca2+ [outside] + H+ [outside] <=> Ca2+ [inside] + H+ [inside]
  TRANS-RXNAVI-27585.ce, rxn29824
H+ [inside] + Polysaccharides [outside] <=> H+ [outside] + Polysaccharides [inside]
  TRANS-RXNAVI-27596.ce, rxn29825
H+ [inside] + 1F-beta-D-Fructosylsucrose [outside] <=> H+ [outside] + 1F-beta-D-Fructosylsucrose [inside]
  TRANS-RXNAVI-27596.ce.brachyexp.1-KESTOTRIOSE_1-KESTOTRIOSE, rxn29826
H+ [inside] + Levan n [outside] <=> H+ [outside] + Levan n [inside]
  TRANS-RXNAVI-27596.ce.brachyexp.6-KESTOSE_6-KESTOSE, rxn29827
H+ [inside] + 6G-kestotriose [outside] <=> H+ [outside] + 6G-kestotriose [inside]
  TRANS-RXNAVI-27596.ce.brachyexp.6G-KESTOTETRAOSE_6G-KESTOTETRAOSE, rxn29828
H+ [inside] + 1,6-kestotetraose [outside] <=> H+ [outside] + 1,6-kestotetraose [inside]
  TRANS-RXNAVI-27596.ce.brachyexp.BIFURCOSE_BIFURCOSE, rxn29829
H+ [inside] + Chitobiose [outside] <=> H+ [outside] + Chitobiose [inside]
  TRANS-RXNAVI-27596.ce.brachyexp.CHITOBIOSE_CHITOBIOSE, rxn29830
H+ [inside] + xylogalacturonan [outside] <=> H+ [outside] + xylogalacturonan [inside]
  TRANS-RXNAVI-27596.ce.brachyexp.CPD-10235_CPD-10235, rxn29831
H+ [inside] + trigalacturonate [outside] <=> H+ [outside] + trigalacturonate [inside]
  TRANS-RXNAVI-27596.ce.brachyexp.CPD-10309_CPD-10309, rxn29832
H+ [inside] + 6G,6-kestotetraose [outside] <=> H+ [outside] + 6G,6-kestotetraose [inside]
  TRANS-RXNAVI-27596.ce.brachyexp.CPD-2281_CPD-2281, rxn29833
H+ [inside] + Betadex [outside] <=> H+ [outside] + Betadex [inside]
  TRANS-RXNAVI-27596.ce.brachyexp.CPD-3781_CPD-3781, rxn29834
H+ [inside] + a-cyclodextrin [outside] <=> H+ [outside] + a-cyclodextrin [inside]
  TRANS-RXNAVI-27596.ce.brachyexp.CPD-3782_CPD-3782, rxn29835
H+ [inside] + cyclooctaamylose [outside] <=> H+ [outside] + cyclooctaamylose [inside]
  TRANS-RXNAVI-27596.ce.brachyexp.CPD-3783_CPD-3783, rxn29836
H+ [inside] + Amylopectin [outside] <=> H+ [outside] + Amylopectin [inside]
  TRANS-RXNAVI-27596.ce.brachyexp.CPD-7043_CPD-7043, rxn29837
H+ [inside] + agarotetraose [outside] <=> H+ [outside] + agarotetraose [inside]
  TRANS-RXNAVI-27596.ce.brachyexp.CPD-8939_CPD-8939, rxn29838
H+ [inside] + 6,6-kestotetraose [outside] <=> H+ [outside] + 6,6-kestotetraose [inside]
  TRANS-RXNAVI-27596.ce.brachyexp.CPD-9550_CPD-9550, rxn29839
H+ [inside] + Glcp-alpha-octyl [outside] <=> H+ [outside] + Glcp-alpha-octyl [inside]
  TRANS-RXNAVI-27596.ce.brachyexp.CPD0-1048_CPD0-1048, rxn29840
H+ [inside] + Galf-beta-1,6-Glcp-alpha-octyl [outside] <=> H+ [outside] + Galf-beta-1,6-Glcp-alpha-octyl [inside]
  TRANS-RXNAVI-27596.ce.brachyexp.CPD0-1049_CPD0-1049, rxn29841
H+ [inside] + Manp-alpha-octyl [outside] <=> H+ [outside] + Manp-alpha-octyl [inside]
  TRANS-RXNAVI-27596.ce.brachyexp.CPD0-1050_CPD0-1050, rxn29842
H+ [inside] + Galp-alpha-octyl [outside] <=> H+ [outside] + Galp-alpha-octyl [inside]
  TRANS-RXNAVI-27596.ce.brachyexp.CPD0-1051_CPD0-1051, rxn29843
H+ [inside] + GlcNAcp-alpha-octyl [outside] <=> H+ [outside] + GlcNAcp-alpha-octyl [inside]
  TRANS-RXNAVI-27596.ce.brachyexp.CPD0-1052_CPD0-1052, rxn29844
H+ [inside] + kdo2-lipid a [outside] <=> H+ [outside] + kdo2-lipid a [inside]
  TRANS-RXNAVI-27596.ce.brachyexp.KDO2-LIPID-A_KDO2-LIPID-A, rxn29845
H+ [inside] + linear alpha-glucan [outside] <=> H+ [outside] + linear alpha-glucan [inside]
  TRANS-RXNAVI-27596.ce.brachyexp.LINEAR-ALPHA-GLUCAN_LINEAR-ALPHA-GLUCAN, rxn29846
H+ [inside] + Inulin [outside] <=> H+ [outside] + Inulin [inside]
  TRANS-RXNAVI-27596.ce.brachyexp.NYSTOSE_NYSTOSE, rxn29847
H+ [outside] + Cu [outside] <=> H+ [inside] + Cu [inside]
  TRANS-RXNAVI-27627.ce, rxn29848
H2O [inside] + ATP [inside] + Enterobactin [outside] => ADP [inside] + Phosphate [inside] + H+ [inside] + Enterobactin [inside]
  TRANS-RXNAVI-27648.ce, rxn29849; dG'0 -6.3 +/- 0.1 kcal/mol (eQuilibrator)
H+ [outside] + deltaH [outside] <=> H+ [inside] + deltaH [inside]
  TRANS-RXNAVI-27838.ce, rxn29850
H+ [outside] + Nucleotides [outside] <=> H+ [inside] + Nucleotides [inside]
  TRANS-RXNAVI-27988.ce, rxn29851
ADP [outside] + H+ [outside] <=> ADP [inside] + H+ [inside]
  TRANS-RXNBWI-115572.ce.maizeexp.ADP_ADP, rxn29852
H+ [outside] + cAMP [outside] <=> H+ [inside] + cAMP [inside]
  TRANS-RXNAVI-27988.ce.brachyexp.CAMP_CAMP, rxn29853
H+ [outside] + CDP [outside] <=> H+ [inside] + CDP [inside]
  TRANS-RXNAVI-27988.ce.brachyexp.CDP_CDP, rxn29854
CTP [outside] + H+ [outside] <=> CTP [inside] + H+ [inside]
  TRANS-RXNAVI-27988.ce.brachyexp.CTP_CTP, rxn29855
H+ [outside] + dADP [outside] <=> H+ [inside] + dADP [inside]
  TRANS-RXNBWI-115572.ce.maizeexp.DADP_DADP, rxn29856
H+ [outside] + dATP [outside] <=> H+ [inside] + dATP [inside]
  TRANS-RXNBWI-115572.ce.maizeexp.DATP_DATP, rxn29857
H+ [outside] + dCDP [outside] <=> H+ [inside] + dCDP [inside]
  TRANS-RXNAVI-27988.ce.brachyexp.DCDP_DCDP, rxn29858
H+ [outside] + dCMP [outside] <=> H+ [inside] + dCMP [inside]
  TRANS-RXNAVI-27988.ce.brachyexp.DCMP_DCMP, rxn29859
H+ [outside] + dCTP [outside] <=> H+ [inside] + dCTP [inside]
  TRANS-RXNAVI-27988.ce.brachyexp.DCTP_DCTP, rxn29860
H+ [outside] + dGDP [outside] <=> H+ [inside] + dGDP [inside]
  TRANS-RXNBWI-115572.ce.maizeexp.DGDP_DGDP, rxn29861
H+ [outside] + dGMP [outside] <=> H+ [inside] + dGMP [inside]
  TRANS-RXNAVI-27988.ce.brachyexp.DGMP_DGMP, rxn29862
H+ [outside] + dGTP [outside] <=> H+ [inside] + dGTP [inside]
  TRANS-RXNBWI-115572.ce.maizeexp.DGTP_DGTP, rxn29863
H+ [outside] + dUDP [outside] <=> H+ [inside] + dUDP [inside]
  TRANS-RXNAVI-27988.ce.brachyexp.DUDP_DUDP, rxn29864
H+ [outside] + dUMP [outside] <=> H+ [inside] + dUMP [inside]
  TRANS-RXNAVI-27988.ce.brachyexp.DUMP_DUMP, rxn29865
H+ [outside] + dUTP [outside] <=> H+ [inside] + dUTP [inside]
  TRANS-RXNAVI-27988.ce.brachyexp.DUTP_DUTP, rxn29866
GDP [outside] + H+ [outside] <=> GDP [inside] + H+ [inside]
  TRANS-RXNBWI-115572.ce.maizeexp.GDP_GDP, rxn29867
GTP [outside] + H+ [outside] <=> GTP [inside] + H+ [inside]
  TRANS-RXNBWI-115572.ce.maizeexp.GTP_GTP, rxn29868
H+ [outside] + IMP [outside] <=> H+ [inside] + IMP [inside]
  TRANS-RXNBWI-115572.ce.maizeexp.IMP_IMP, rxn29869
H+ [outside] + dTDP [outside] <=> H+ [inside] + dTDP [inside]
  TRANS-RXNAVI-27988.ce.brachyexp.TDP_TDP, rxn29870
H+ [outside] + TTP [outside] <=> H+ [inside] + TTP [inside]
  TRANS-RXNAVI-27988.ce.brachyexp.TTP_TTP, rxn29871
UDP [outside] + H+ [outside] <=> UDP [inside] + H+ [inside]
  TRANS-RXNAVI-27988.ce.brachyexp.UDP_UDP, rxn29872
UTP [outside] + H+ [outside] <=> UTP [inside] + H+ [inside]
  TRANS-RXNAVI-27988.ce.brachyexp.UTP_UTP, rxn29873
Indoleacetate [outside] <=> Indoleacetate [inside]
  TRANS-RXNBWI-115356.ce, rxn29874; BiGG IND3ACtm; also called indole-3-acetate transport via diffusion; obsolete duplicate of rxn09741
Hexoses [outside] <=> Hexoses [inside]
  TRANS-RXNBWI-115370.ce, rxn29875
Oligosaccharides [outside] <=> Oligosaccharides [inside]
  TRANS-RXNBWI-115383.ce, rxn29876
Fructose [outside] <=> Fructose [inside]
  TRANS-RXNBWI-115388.ce, rxn29877
Polyamines [outside] <=> Polyamines [inside]
  TRANS-RXNBWI-115420.ce, rxn29878
Isochorismate [outside] <=> Isochorismate [inside]
  TRANS-RXNBWI-115429.ce, rxn29879; also called TRANS-RXNBWI-115429.cm
BIOPTERIN [outside] <=> BIOPTERIN [inside]
  TRANS-RXNBWI-115444.ce, rxn29880
D-Glucose [outside] <=> D-Glucose [inside]
  TRANS-RXNBWI-115447.ce, rxn29881; MetaCyc RXN-14352
Sugar [outside] <=> Sugar [inside]
  TRANS-RXNBWI-115506.ce, rxn29882; MetaCyc RXN0-7209; also called TRANS-RXNBWI-115506.cd
S-Adenosyl-L-methionine [outside] <=> S-Adenosyl-L-methionine [inside]
  TRANS-RXNBWI-115551.ce, rxn29883; BiGG AMETtm, U149; also called S-Adenosyl-L-methionine transport; S-adenosyl-L-methionine transport; TRANS-RXNBWI-115551.cd; TRANS-RXNBWI-115551.cm; obsolete duplicate of rxn09784, rxn09826, rxn32578, rxn32583, rxn34146, rxn34470
1,2-Diacyl-sn-glycerol [outside] <=> 1,2-Diacyl-sn-glycerol [inside]
  TRANS-RXNBWI-115562.ce, rxn29884
1,2-dibutyrin [outside] <=> 1,2-dibutyrin [inside]
  TRANS-RXNBWI-115562.ce.maizeexp.CPD-13040_CPD-13040, rxn29885
H+ [outside] + Purines [outside] <=> H+ [inside] + Purines [inside]
  TRANS-RXNBWI-115572.ce, rxn29886
H+ [outside] + D-Glucose [outside] <=> H+ [inside] + D-Glucose [inside]
  TRANS-RXNBWI-115575.ce, rxn29887; MetaCyc TRANS-RXN66-1155
Folate [inside] <=> Folate [outside]
  folate transport (Plasma membrane), rxn29888; also called folate transport
NUCLEOTIDE-SUGARS [outside] <=> NUCLEOTIDE-SUGARS [inside]
  TRANS-RXNBWI-115630.ce, rxn29889; also called TRANS-RXNBWI-115630.cg
2-phospho-4--cytidine5-diphospho-2-C-methyl-D-erythritol [outside] <=> 2-phospho-4--cytidine5-diphospho-2-C-methyl-D-erythritol [inside]
  TRANS-RXNBWI-115630.ce.maizeexp.2-PHOSPHO-4-CYTIDINE-5-DIPHOSPHO-2-C-MET_2-PHOSPHO-4-CYTIDINE-5-DIPHOSPHO-2-C-MET, rxn29890
4--cytidine5-diphospho-2-C-methyl-D-erythritol [outside] <=> 4--cytidine5-diphospho-2-C-methyl-D-erythritol [inside]
  TRANS-RXNBWI-115630.ce.maizeexp.4-CYTIDINE-5-DIPHOSPHO-2-C_4-CYTIDINE-5-DIPHOSPHO-2-C, rxn29891
ADPglucose [outside] <=> ADPglucose [inside]
  TRANS-RXNBWI-115630.ce.maizeexp.ADP-D-GLUCOSE_ADP-D-GLUCOSE, rxn29892
UDP-N-acetylmuramoyl-L-Ala-D-gamma-Glu-6-carboxy-L-Lys-(D-Ala)2 [outside] <=> UDP-N-acetylmuramoyl-L-Ala-D-gamma-Glu-6-carboxy-L-Lys-(D-Ala)2 [inside]
  TRANS-RXNBWI-115630.ce.maizeexp.C1_C1, rxn29893
UDPMurAc(oyl-L-Ala-D-gamma-Glu-L-Lys-D-Ala-D-Ala) [outside] <=> UDPMurAc(oyl-L-Ala-D-gamma-Glu-L-Lys-D-Ala-D-Ala) [inside]
  TRANS-RXNBWI-115630.ce.maizeexp.C3_C3, rxn29894
ADP ribose 1''-phosphate [outside] <=> ADP ribose 1''-phosphate [inside]
  TRANS-RXNBWI-115630.ce.maizeexp.CPD-10794_CPD-10794, rxn29895
UDP-Mur2Ac(oyl-L-Ala-g-D-Glu-L-Lys-D-Ala) [outside] <=> UDP-Mur2Ac(oyl-L-Ala-g-D-Glu-L-Lys-D-Ala) [inside]
  TRANS-RXNBWI-115630.ce.maizeexp.CPD-12258_CPD-12258, rxn29896
UDP-glucose [outside] <=> UDP-glucose [inside]
  TRANS-RXNBWI-115630.ce.maizeexp.CPD-12575_CPD-12575, rxn29897; BiGG UDPGtex; also called UDPglucose transport via diffusion; obsolete duplicate of rxn09353, rxn38769
UDP-4-oxo-6-deoxy-D-glucose [outside] <=> UDP-4-oxo-6-deoxy-D-glucose [inside]
  TRANS-RXNBWI-115630.ce.maizeexp.CPD-663_CPD-663, rxn29898
ADP-ribose 1'',2''-phosphate [outside] <=> ADP-ribose 1'',2''-phosphate [inside]
  TRANS-RXNBWI-115630.ce.maizeexp.CPD-9007_CPD-9007, rxn29899
dTDPglucose [outside] <=> dTDPglucose [inside]
  TRANS-RXNBWI-115630.ce.maizeexp.DTDP-D-GLUCOSE_DTDP-D-GLUCOSE, rxn29900
dTDP-4-oxo-L-rhamnose [outside] <=> dTDP-4-oxo-L-rhamnose [inside]
  TRANS-RXNBWI-115630.ce.maizeexp.DTDP-DEOH-DEOXY-MANNOSE_DTDP-DEOH-DEOXY-MANNOSE, rxn29901
dTDP-rhamnose [outside] <=> dTDP-rhamnose [inside]
  TRANS-RXNBWI-115630.ce.maizeexp.DTDP-RHAMNOSE_DTDP-RHAMNOSE, rxn29902
GDP-4-dehydro-D-rhamnose [outside] <=> GDP-4-dehydro-D-rhamnose [inside]
  TRANS-RXNBWI-115630.ce.maizeexp.GDP-4-DEHYDRO-6-DEOXY-D-MANNOSE_GDP-4-DEHYDRO-6-DEOXY-D-MANNOSE, rxn29903
GDP-glucose [outside] <=> GDP-glucose [inside]
  TRANS-RXNBWI-115630.ce.maizeexp.GDP-D-GLUCOSE_GDP-D-GLUCOSE, rxn29904
GDP-L-galactose [outside] <=> GDP-L-galactose [inside]
  TRANS-RXNBWI-115630.ce.maizeexp.GDP-L-GALACTOSE_GDP-L-GALACTOSE, rxn29905
GDP-mannose [outside] <=> GDP-mannose [inside]
  TRANS-RXNBWI-115630.ce.maizeexp.GDP-MANNOSE_GDP-MANNOSE, rxn29906
UDP-2,3-bis(3-hydroxytetradecanoyl)glucosamine [outside] <=> UDP-2,3-bis(3-hydroxytetradecanoyl)glucosamine [inside]
  TRANS-RXNBWI-115630.ce.maizeexp.OH-MYRISTOYL_OH-MYRISTOYL, rxn29907
UDPgalacturonate [outside] <=> UDPgalacturonate [inside]
  TRANS-RXNBWI-115630.ce.maizeexp.UDP-D-GALACTURONATE_UDP-D-GALACTURONATE, rxn29908
UDP-xylose [outside] <=> UDP-xylose [inside]
  TRANS-RXNBWI-115630.ce.maizeexp.UDP-D-XYLOSE_UDP-D-XYLOSE, rxn29909
UDP-galactose [outside] <=> UDP-galactose [inside]
  TRANS-RXNBWI-115630.ce.maizeexp.UDP-GALACTOSE_UDP-GALACTOSE, rxn29910; BiGG UDPGALt2g, UDPGALtex; also called UDPgalactose transport; UDPgalactose transport via diffusion; obsolete duplicate of rxn09349, rxn13413, rxn32697, rxn32699, rxn32705